MNXR198420: reaction in the MetaNetX namespace

Reaction: 4-[(E)-2-(3,4-dihydroxyphenyl)ethenyl]-1,7-dihydroxy-2,3,5-trioxabicyclo[2.2.2]oct-7-en-6-one (MNXM1372366) = H(+) (MNXM1) + O2 (MNXM735438) + 3-hydroxyhispidin (MNXM818692)
Mass and charge balanced.
Compounds:
- 4-[(E)-2-(3,4-dihydroxyphenyl)ethenyl]-1,7-dihydroxy-2,3,5-trioxabicyclo[2.2.2]oct-7-en-6-one (MNXM1372366; seedM:cpd36020), C13H10O8, charge 0, SMILES O=C1CC2(/C=C/C3=CC=C(O)C(O)=C3)OOC1(O)C(=O)O2
- H(+) (MNXM1; mnx:PROTON), H, charge 1, SMILES [H+]
- O2 (MNXM735438; chebi:15379), O2, charge 0, SMILES O=O
- 3-hydroxyhispidin (MNXM818692; chebi:190289), C13H9O6, charge -1, SMILES O=C1OC(/C=C/C2=CC(O)=C(O)C=C2)=CC([O-])=C1O

The same reaction in each source database:
- ModelSEED rxn41047: O2 + (E)-6-(3,4-dihydroxystyryl)-3,4-dihydroxy-2H-pyran-2-one = 4-[(E)-2-(3,4-dihydroxyphenyl)ethenyl]-1,7-dihydroxy-2,3,5-trioxabicyclo[2.2.2]oct-7-en-6-one
